EC 2.1.1.72: site-specific DNA-methyltransferase (adenine-specific) (BRENDA) (part 7 of 7)
Reaction: S-adenosyl-L-methionine + DNA adenine = S-adenosyl-L-homocysteine + DNA 6-methylaminopurine

Protein in Rhodopseudomonas palustris BisB5: Q134M6 [Morgan 2009]
Natural substrates and products in Rhodopseudomonas palustris BisB5: the enzyme does not produce any detectable N4-cytosine methylation [Morgan 2009]; S-adenosyl-L-methionine + DNA adenine -> S-adenosyl-L-homocysteine + DNA 6-methyladenine [Morgan 2009]

Protein in Rhodospirillum centenum SW: RC1_3165 (B6IW55) [Morgan 2009]
Natural substrates and products in Rhodospirillum centenum SW: the enzyme does not produce any detectable N4-cytosine methylation [Morgan 2009]; S-adenosyl-L-methionine + DNA adenine -> S-adenosyl-L-homocysteine + DNA 6-methyladenine [Morgan 2009]

Protein in Tetrahymena thermophila SB210: studied in [Beh 2019, Wang 2019]
Natural substrates and products in Tetrahymena thermophila SB210: S-adenosyl-L-methionine + DNA adenine -> S-adenosyl-L-homocysteine + DNA 6-methyladenine (the enzyme consists of two MT-A70 proteins and two homeobox-like DNA-binding proteins and specifically methylates ApT dinucleotides in double stranded DNA. The enzyme activity is 3-3.5fold higher on hemimethylated substrates, relative to unmethylated double stranded DNA) [Beh 2019]; S-adenosyl-L-methionine + DNA adenine -> S-adenosyl-L-homocysteine + DNA 6-methyladenine [Wang 2019]

Protein in Planomicrobium okeanokoites: studied in [Jeltsch 1999]
Substrates and products in Planomicrobium okeanokoites: S-adenosyl-L-methionine + DNA adenine -> S-adenosyl-L-homocysteine + DNA 6-methylaminopurine [Jeltsch 1999]

Protein in Aeromonas hydrophila SSU: studied in [Erova 2006a, Erova 2006b]
Substrates and products in Aeromonas hydrophila SSU: S-adenosyl-L-methionine + DNA adenine -> S-adenosyl-L-homocysteine + DNA 6-methyladenine [Erova 2006a, Erova 2006b]

Protein in Helicobacter pylori NSH57: studied in [Humbert 2008]
Natural substrates and products in Helicobacter pylori NSH57: S-adenosyl-L-methionine + DNA adenine -> S-adenosyl-L-homocysteine + DNA 6-methyladenine (M.HpyAXII targets GTAC sites) [Humbert 2008]

Protein in Neisseria gonorrhoeae FA 1090: studied in [Adamczyk-Poplawska 2009]
Natural substrates and products in Neisseria gonorrhoeae FA 1090: S-adenosyl-L-methionine + DNA adenine -> S-adenosyl-L-homocysteine + DNA 6-methyladenine (the specific sequence recognized by M.NgoAXP is 5'-CCACC-3', in which the adenine residue is methylated) [Adamczyk-Poplawska 2009]

Protein in Amoeba proteus D: and strain xD [Jeon 2008]
Natural substrates and products in Amoeba proteus D: S-adenosyl-L-methionine + DNA adenine -> S-adenosyl-L-homocysteine + DNA 6-methyladenine (the sams1 gene is methylated at an internal adenine residue of GATC site in symbiont-bearing amoebae but not in symbiont-free amoebae, suggesting that the modification may have caused the inactivation of sams1 at the transcriptional level) [Jeon 2008]

Protein in Edwardsiella tarda TXD1: D5FM16 [Sun 2010]
Natural substrates and products in Edwardsiella tarda TXD1: S-adenosyl-L-methionine + DNA adenine -> S-adenosyl-L-homocysteine + DNA 6-methyladenine (Dam catalyzes the methylation of N-6 of the adenine residue in GATC sequences) [Sun 2010]

Protein in Haemophilus influenzae biotype aegyptius ATCC 11116: hia5 (G9C944) (Hia5 protein) [Drozdz 2012]
Substrates and products in Haemophilus influenzae biotype aegyptius ATCC 11116: S-adenosyl-L-methionine + DNA adenine -> S-adenosyl-L-homocysteine + DNA 6-methyladenine (the Hia5 protein causes the methylation of 61% of the adenines in lambda DNA) [Drozdz 2012]

Protein in Haemophilus influenzae Rd (FluMu): studied in [Drozdz 2012]
Substrates and products in Haemophilus influenzae Rd (FluMu): S-adenosyl-L-methionine + DNA adenine -> S-adenosyl-L-homocysteine + DNA 6-methyladenine (the Hin1523 protein causes the methylation of 29.6% of the adenines in lambda DNA) [Drozdz 2012]

Protein in Neisseria meningitidis Z2491 (Pnme1): studied in [Drozdz 2012]
Substrates and products in Neisseria meningitidis Z2491 (Pnme1): S-adenosyl-L-methionine + DNA adenine -> S-adenosyl-L-homocysteine + DNA 6-methyladenine [Drozdz 2012]

Protein in Deinococcus proteolyticus MRP / Treponema succinifaciens DSM 2489 / Vibrio anguillarum 775 / Vibrio campbellii ATCC BAA-1116 / Vibrio parahaemolyticus RIMD / Vibrio splendidus LGP32 / Vibrio vulnificus MO6-24/O: studied in [Bochow 2012]
Natural substrates and products in Deinococcus proteolyticus MRP / Treponema succinifaciens DSM 2489 / Vibrio anguillarum 775 / Vibrio campbellii ATCC BAA-1116 / Vibrio parahaemolyticus RIMD / Vibrio splendidus LGP32 / Vibrio vulnificus MO6-24/O: S-adenosyl-L-methionine + DNA adenine -> S-adenosyl-L-homocysteine + DNA 6-methylaminopurine (the enzyme methylates GATC sequences) [Bochow 2012]

Protein in Paludibacter propionicigenes WB4T: mutL (E4T573) [Bochow 2012]
Natural substrates and products in Paludibacter propionicigenes WB4T: S-adenosyl-L-methionine + DNA adenine -> S-adenosyl-L-homocysteine + DNA 6-methylaminopurine (the enzyme methylates GATC sequences) [Bochow 2012]

Protein in Vibrio cholerae O395: dam (A5F520) [Bochow 2012]
Natural substrates and products in Vibrio cholerae O395: S-adenosyl-L-methionine + DNA adenine -> S-adenosyl-L-homocysteine + DNA 6-methylaminopurine (the enzyme methylates GATC sequences) [Bochow 2012]

Protein in Oxytricha trifallax JRB310: studied in [Beh 2019]
Natural substrates and products in Oxytricha trifallax JRB310: S-adenosyl-L-methionine + DNA adenine -> S-adenosyl-L-homocysteine + DNA 6-methyladenine (the enzyme consists of two MT-A70 proteins and two homeobox-like DNA-binding proteins and specifically methylates ApT dinucleotides in double stranded DNA. The enzyme activity is 3-3.5fold higher on hemimethylated substrates, relative to unmethylated double stranded DNA) [Beh 2019]

Protein in Photorhabdus luminescens TT01: studied in [Payelleville 2017]
Natural substrates and products in Photorhabdus luminescens TT01: S-adenosyl-L-methionine + DNA adenine -> S-adenosyl-L-homocysteine + DNA 6-methyladenine [Payelleville 2017]

Protein in Helicobacter pylori 26695: studied in [Ma 2016]
Natural substrates and products in Helicobacter pylori 26695: S-adenosyl-L-methionine + DNA adenine -> S-adenosyl-L-homocysteine + DNA 6-methyladenine (the enzyme recognizes the sequences of 5'-GAGG-3', 5'-GGAG-3' or 5'-GAAG-3') [Ma 2016]

Protein in Acinetobacter baumannii ATCC 17978: studied in [Blaschke 2018]
Substrates and products in Acinetobacter baumannii ATCC 17978: S-adenosyl-L-methionine + Int1 DNA -> S-adenosyl-L-homocysteine + Int1 DNA containing N6-methyladenine (adenine methylation occurs at a GAATTC site) [Blaschke 2018]

Protein in Citrobacter sp. RFL231: Q32WH2 [Mruk 2007]

Protein in Geobacillus stearothermophilus 14P: bstZ1IIM (Q32WE7) [Mruk 2007]

Protein in Picrophilus oshimae DSM 9790: studied in [Gulati 2023]

References:
[Jeltsch 1999] Jeltsch, A.; Christ, F.; Fatemi, M.; Roth, M. On the substrate specificity of DNA methyltransferases. Adenine-N6 DNA methyltransferases also modify cytosine residues at position N4 (1999), J. Biol. Chem., 274, 19538-19544.
[Erova 2006a] Erova, T.E.; Pillai, L.; Fadl, A.A.; Sha, J.; Wang, S.; Galindo, C.L.; Chopra, A.K. DNA adenine methyltransferase influences the virulence of Aeromonas hydrophila (2006), Infect. Immun., 74, 410-424.
[Erova 2006b] Erova, T.E.; Fadl, A.A.; Sha, J.; Khajanchi, B.K.; Pillai, L.L.; Kozlova, E.V.; Chopra, A.K. Mutations within the catalytic motif of DNA adenine methyltransferase (Dam) of Aeromonas hydrophila cause the virulence of the Dam-overproducing strain to revert to that of the wild-type phenotype (2006), Infect. Immun., 74, 5763-5772.
[Mruk 2007] Mruk, I.; Kaczorowski, T. A rapid and efficient method for cloning genes of type II restriction-modification systems by use of a killer plasmid (2007), Appl. Environ. Microbiol., 73, 4286-4293.
[Humbert 2008] Humbert, O.; Salama, N.R. The Helicobacter pylori HpyAXII restriction-modification system limits exogenous DNA uptake by targeting GTAC sites but shows asymmetric conservation of the DNA methyltransferase and restriction endonuclease components (2008), Nucleic Acids Res., 36, 6893-6906.
[Adamczyk-Poplawska 2009] Adamczyk-Poplawska, M.; Lower, M.; Piekarowicz, A. Characterization of the NgoAXP: phase-variable type III restriction-modification system in Neisseria gonorrhoeae (2009), FEMS Microbiol. Lett., 300, 25-35.
[Jeon 2008] Jeon, T.J. DNA adenine methylation of sams1 gene in symbiont-bearing Amoeba proteus (2008), J. Microbiol., 46, 564-570.
[Morgan 2009] Morgan, R.D.; Dwinell, E.A.; Bhatia, T.K.; Lang, E.M.; Luyten, Y.A. The MmeI family: type II restriction-modification enzymes that employ single-strand modification for host protection (2009), Nucleic Acids Res., 37, 5208-5221.
[Sun 2010] Sun, K.; Jiao, X.D.; Zhang, M.; Sun, L. DNA adenine methylase is involved in the pathogenesis of Edwardsiella tarda (2010), Vet. Microbiol., 141, 149-154.
[Drozdz 2012] Drozdz, M.; Piekarowicz, A.; Bujnicki, J.M.; Radlinska, M. Novel non-specific DNA adenine methyltransferases (2012), Nucleic Acids Res., 40, 2119-2130.
[Bochow 2012] Bochow, S.; Elliman, J.; Owens, L. Bacteriophage adenine methyltransferase: A life cycle regulator? Modelled using Vibrio harveyi myovirus like (2012), J. Appl. Microbiol., 113, 1001-1013.
[Beh 2019] Beh, L.Y.; Debelouchina, G.T.; Clay, D.M.; Thompson, R.E.; Lindblad, K.A.; Hutton, E.R.; Bracht, J.R.; Sebra, R.P.; Muir, T.W.; Landweber, L.F. Identification of a DNA N6-adenine methyltransferase complex and its impact on chromatin organization (2019), Cell, 177, 1781-1796 .
[Payelleville 2017] Payelleville, A.; Lanois, A.; Gislard, M.; Dubois, E.; Roche, D.; Cruveiller, S.; Givaudan, A.; Brillard, J. DNA adenine methyltransferase (Dam) overexpression impairs Photorhabdus luminescens motility and virulence (2017), Front. Microbiol., 8, 1671 .
[Wang 2019] Wang, Y.; Sheng, Y.; Liu, Y.; Zhang, W.; Cheng, T.; Duan, L.; Pan, B.; Qiao, Y.; Liu, Y.; Gao, S. A distinct class of eukaryotic MT-A70 methyltransferases maintain symmetric DNA N6-adenine methylation at the ApT dinucleotides as an epigenetic mark associated with transcription (2019), Nucleic Acids Res., 47, 11771-11789 .
[Ma 2016] Ma, B.; Ma, J.; Liu, D.; Guo, L.; Chen, H.; Ding, J.; Liu, W.; Zhang, H. Biochemical and structural characterization of a DNA N6-adenine methyltransferase from Helicobacter pylori (2016), Oncotarget, 7, 40965-40977 .
[Blaschke 2018] Blaschke, U.; Suwono, B.; Zafari, S.; Ebersberger, I.; Skiebe, E.; Jeffries, C.M.; Svergun, D.I.; Wilharm, G. Recombinant production of A1S_0222 from Acinetobacter baumannii ATCC 17978 and confirmation of its DNA-(adenine N6)-methyltransferase activity (2018), Protein Expr. Purif., 151, 78-85 .
[Gulati 2023] Gulati, P.; Singh, A.; Goel, M.; Saha, S. The extremophile Picrophilus torridus carries a DNA adenine methylase M.PtoI that is part of a type I restriction-modification system (2023), Front. Microbiol., 14, 1126750.